MNXR201455: reaction in the MetaNetX namespace

Reaction: a 2'-deoxycytidine in double-stranded DNA + glyoxal + CO2 + succinate = 2-oxoglutarate + a 3,N(4)-etheno-2'-deoxycytidine in double-stranded DNA + O2 + H2O
Not balanced or not checked.
Compounds:
- a 2'-deoxycytidine in double-stranded DNA (MNXM1135052; rheaG:17070)
- glyoxal (MNXM11726; chebi:34779), C2H2O2, charge 0, SMILES O=CC=O
- CO2 (MNXM13; chebi:16526), CO2, charge 0, SMILES O=C=O
- succinate (MNXM25; chebi:30031), C4H4O4, charge -2, SMILES O=C([O-])CCC(=O)[O-]
- 2-oxoglutarate (MNXM1368744; chebi:16810), C5H4O5, charge -2, SMILES O=C([O-])CCC(=O)C(=O)[O-]
- a 3,N(4)-etheno-2'-deoxycytidine in double-stranded DNA (MNXM1563323; rheaG:17905)
- O2 (MNXM735438; chebi:15379), O2, charge 0, SMILES O=O
- H2O (WATER; mnx:WATER), H2O, charge 0, SMILES [H]O[H]

The same reaction in each source database:
- Rhea 70467: a 3,N(4)-etheno-2'-deoxycytidine in double-stranded DNA + 2-oxoglutarate + O2 + H2O = a 2'-deoxycytidine in double-stranded DNA + glyoxal + succinate + CO2
